Reaction: UDP + H(+) + Dopamine-3-O-Glucuronide = UDP-alpha-D-glucuronate + dopamine
Mass and charge balanced.

The same reaction in each source database:
- BiGG: H+ + UDP C9H11N2O12P2 + Dopamine-3-O-Glucuronide = UDP-D-glucuronate + Dopamine
- VMH: Dopamine + UDP-D-glucuronate => h + UDP + Dopamine-3-O-Glucuronide

Names: Dopamine 3-O-Glucuronidation

Source identifiers: BiGG UDPG3DOPA, VMH UDPG3DOPA
MetaNetX MNXR163197
